FMN biosynthesis in Sulfolobus acidocaldarius (strain ATCC 33909 / DSM 639 / JCM 8929 / NBRC 15157 / NCIMB 11770)

Class: Cofactor biosynthesis

Sub-pathway: FMN from riboflavin (CTP route)
Step 1 of 1: Riboflavin kinase, gene ribK (Saci_1332), UniProt Q4J963, EC 2.7.1.161
  riboflavin + CTP = CDP + FMN + H(+) [RHEA:25021]
  Cofactors: Mg(2+)
  Evidence for the pathway: by sequence model
